A lipid-related gene of Caenorhabditis elegans (LIPID MAPS Proteome Database).

EC Number: 3.1.1.47
Catalytic Activity: 1-alkyl-2-acetyl-sn-glycero-3-phosphocholine + H(2)O = 1-alkyl-sn-glycero-3-phosphocholine + acetate.
Similarity: Belongs to the AB hydrolase superfamily. Lipase family. {ECO:0000305}.
KEGG pathways: Ether lipid metabolism; Metabolic pathways
GO function: 1-alkyl-2-acetylglycerophosphocholine esterase activity (IDA)
GO process: embryo development ending in birth or egg hatching (IMP); embryonic body morphogenesis (IMP); lipid catabolic process (IEA)
Domains: Alpha/Beta hydrolase fold; Platelet-activating factor acetylhydrolase; Platelet-activating factor acetylhydrolase, eucaryote

The entry described above is paf-2, Protein PAF-2 (Caenorhabditis elegans).